Regulated entity: CEP68
Type: protein
Organism: Homo sapiens
Identifier: Q76N32
Protein name: Centrosomal protein of 68 kDa

Curated causal relations that act on it:
1. NEK2 (Serine/threonine-protein kinase Nek2) destabilizes CEP68 by phosphorylation.
  Evidence (PMID 25704143; Homo sapiens): In this study we show phosphorylation of Cep68 by Nek2 creates a potential phosphodegron that directs Cep68 destruction through the activity of SCF-beta-Trcp. Our above results showed that Nek2 promoted mitotic degradation of Cep68.
2. PLK1 (Serine/threonine-protein kinase PLK1) destabilizes CEP68 by phosphorylation at Ser332 (ADPVLQDsGVDLDSF).
  Evidence (PMID 25503564): We show that the intercentrosomal linker protein Cep68 is degraded in prometaphase through the SCF(βTrCP) (Skp1-Cul1-F-box protein) ubiquitin ligase complex. Cep68 degradation is initiated by PLK1 phosphorylation of Cep68 on Ser 332, allowing recognition by βTrCP.
3. SCF-betaTRCP (complex: SKP1, CUL1, BTRC) destabilizes CEP68 by ubiquitination.
  Evidence (PMID 25503564): We show that the intercentrosomal linker protein Cep68 is degraded in prometaphase through the SCF(βTrCP) (Skp1-Cul1-F-box protein) ubiquitin ligase complex. Cep68 degradation is initiated by PLK1 phosphorylation of Cep68 on Ser 332, allowing recognition by βTrCP.